RHEA:19925: ribitol-5-phosphate 2-dehydrogenase

Enzyme classification: EC 1.1.1.137, ribitol-5-phosphate 2-dehydrogenase
Equation: D-ribitol 5-phosphate + NAD(+) = D-ribulose 5-phosphate + NADH + H(+)
Left side:
- D-ribitol 5-phosphate [D-ribitol 5-phosphate(2−)]: CHEBI:57695; formula C5H11O8P, charge -2; SMILES O=P([O-])([O-])OC[C@@H](O)[C@@H](O)[C@@H](O)CO
- NAD(+) [NAD(1−)]: CHEBI:57540; formula C21H26N7O14P2, charge -1; SMILES NC(=O)c1ccc[n+]([C@@H]2O[C@H](COP(=O)([O-])OP(=O)([O-])OC[C@H]3O[C@@H](n4cnc5c(N)ncnc54)[C@H](O)[C@@H]3O)[C@@H](O)[C@H]2O)c1
Right side:
- D-ribulose 5-phosphate [D-ribulose 5-phosphate(2−)]: CHEBI:58121; formula C5H9O8P, charge -2; SMILES O=C(CO)[C@H](O)[C@H](O)COP(=O)([O-])[O-]
- NADH [NADH(2−)]: CHEBI:57945; formula C21H27N7O14P2, charge -2; SMILES NC(=O)C1=CN([C@@H]2O[C@H](COP(=O)([O-])OP(=O)([O-])OC[C@H]3O[C@@H](n4cnc5c(N)ncnc54)[C@H](O)[C@@H]3O)[C@@H](O)[C@H]2O)C=CC1
- H(+) [hydron]: CHEBI:15378; formula H, charge 1; SMILES [H+]
Reaction SMILES (left to right): O=P([O-])([O-])OC[C@@H](O)[C@@H](O)[C@@H](O)CO.NC(=O)C1=CC=C[N+]([C@@H]2O[C@H](COP(=O)([O-])OP(=O)([O-])OC[C@H]3O[C@@H](N4C=NC5=C4N=CN=C5N)[C@H](O)[C@@H]3O)[C@@H](O)[C@H]2O)=C1>>O=C(CO)[C@H](O)[C@H](O)COP(=O)([O-])[O-].NC(=O)C1=CN([C@@H]2O[C@H](COP(=O)([O-])OP(=O)([O-])OC[C@H]3O[C@@H](N4C=NC5=C4N=CN=C5N)[C@H](O)[C@@H]3O)[C@@H](O)[C@H]2O)C=CC1.[H+]
Status: approved, chemically balanced.
Gene Ontology function: GO:0050256 ribitol-5-phosphate 2-dehydrogenase [NAD(P)+] activity
Cross-references: MetaCyc RIBITOL-5-PHOSPHATE-2-DEHYDROGENASE-RXN; KEGG R01524

Literature: PMID:13948358
